MNXR196437: reaction in the MetaNetX namespace

Reaction: (1R,6R)-1,4,5,5a,6,9-hexahydrophenazine-1,6-dicarboxylate + 2 H(+) + H2O = (1R,5aS,6R)-4a-Hydroxy-1,4,4a,5,5a,6,9,10a-octahydrophenazine-1,6-dicarboxylate
Mass and charge balanced.
Compounds:
- (1R,6R)-1,4,5,5a,6,9-hexahydrophenazine-1,6-dicarboxylate (MNXM1372572; chebi:131971), C14H12N2O4, charge -2, SMILES O=C([O-])[C@@H]1C=CCC2=C1N=C1CC=C[C@@H](C(=O)[O-])[C@@H]1N2
- H(+) (MNXM1; mnx:PROTON), H, charge 1, SMILES [H+]
- H2O (WATER; mnx:WATER), H2O, charge 0, SMILES [H]O[H]
- (1R,5aS,6R)-4a-Hydroxy-1,4,4a,5,5a,6,9,10a-octahydrophenazine-1,6-dicarboxylate (MNXM163023; chebi:176942), C14H16N2O5, charge 0, SMILES O=C(O)[C@@H]1C=CCC2(O)N[C@@H]3C(=NC12)CC=C[C@H]3C(=O)O

The same reaction in each source database:
- KEGG R11569: (1R,5aS,6R)-4a-Hydroxy-1,4,4a,5,5a,6,9,10a-octahydrophenazine-1,6-dicarboxylate <=> (1R,6R)-1,4,5,5a,6,9-Hexahydrophenazine-1,6-dicarboxylate + H2O
- MetaCyc RXN-17684: (1R,5aS,6R)-4a-hydroxy-1,4,4a,5,5a,6,9,10a-octahydrophenazine-1,6-dicarboxylate => (1R,6R)-1,4,5,5a,6,9-hexahydrophenazine-1,6-dicarboxylate + H2O
